STK36 (serine/threonine kinase 36)
Signalling relations curated in SPIKE. Organism: Homo sapiens.

- Downstream: STK36 activates (+) GLI1 by phosphorylation [Murone 2000, PMID 10806483]
- Downstream: STK36 activates (+) GLI2 by physical interaction [Murone 2000, PMID 10806483]
- Interacts with: SUFU (Y2H) [PMID 10806483, 17145710]; GLI1 (Y2H) [PMID 10806483, 17145710]; GLI3 (Y2H) [PMID 10806483, 17145710]; GLI2 [PMID 10806483]; CDK5RAP2 (Y2H) [PMID 12421765]; MAST2 (Y2H) [PMID 12421765]; ARMC6 (Y2H) [PMID 17145710, 17353931]; FRMPD4 (Y2H) [PMID 12421765]